MNXR185475: chloroacetanilide N-alkylformylase

Reaction: butyl formate + N-(2,6-diethylphenyl)-2-chloroacetamide + 2 Oxidized-ferredoxins + H2O = 2 H(+) + butachlor + 2 Reduced-ferredoxins + O2
Mass and charge balanced.
Compounds:
- butyl formate (MNXM119955; chebi:88514), C5H10O2, charge 0, SMILES CCCCOC=O
- N-(2,6-diethylphenyl)-2-chloroacetamide (MNXM128427; chebi:136492), C12H16ClNO, charge 0, SMILES CCC1=CC=CC(CC)=C1NC(=O)CCl
- Oxidized-ferredoxins (MNXM588581; seedM:cpd27757), Fe2S2*8, charge 6, SMILES [*][*][Fe+3]1([*][*])S[Fe+3]([*][*])([*][*])S1
- H2O (WATER; mnx:WATER), H2O, charge 0, SMILES [H]O[H]
- H(+) (MNXM1; mnx:PROTON), H, charge 1, SMILES [H+]
- butachlor (MNXM44954; chebi:3230), C17H26ClNO2, charge 0, SMILES CCCCOCN(C(=O)CCl)C1=C(CC)C=CC=C1CC
- Reduced-ferredoxins (MNXM681091; seedM:cpd28082), Fe2S2*8, charge 5, SMILES [*][*][Fe+2]1([*][*])S[Fe+3]([*][*])([*][*])S1
- O2 (MNXM735438; chebi:15379), O2, charge 0, SMILES O=O
EC numbers: 1.14.15.23 (chloroacetanilide N-alkylformylase)

The same reaction in each source database:
- ModelSEED rxn43996: O2 + 2 H+ + Butachlor + 2 Reduced-ferredoxins = H2O + 2 Oxidized-ferredoxins + butyl formate + 2-chloro-N-(2,6-diethylphenyl)acetamide
